Class B/2 (Secretin family receptors)
Signed pathway graph from Reactome. Organism: Homo sapiens.
Genes (2): CRH, CRHR1

BAI receptors:BAI proteins is a complex of BAI receptors, BAI proteins
CRH receptor:CRH is a complex of CRHR, CRH
Parathyroid hormone receptors:parathyroid hormone-type ligands is a complex of Parathyroid hormone-type ligands, Parathyroid hormone receptors